glycodeoxycholate(out) + 2 Na(+)(out) = glycodeoxycholate(in) + 2 Na(+)(in)
Rhea reaction RHEA:72055

Left side:
- glycodeoxycholate (outside): CHEBI:82982; formula C26H42NO5, charge -1; SMILES C[C@H](CCC(=O)NCC(=O)[O-])[C@H]1CC[C@H]2[C@@H]3CC[C@@H]4C[C@H](O)CC[C@]4(C)[C@H]3C[C@H](O)[C@]12C
- 2 x Na(+) [sodium(1+)] (outside): CHEBI:29101; formula Na, charge 1; SMILES [Na+]
Right side:
- glycodeoxycholate (inside): CHEBI:82982; formula C26H42NO5, charge -1; SMILES C[C@H](CCC(=O)NCC(=O)[O-])[C@H]1CC[C@H]2[C@@H]3CC[C@@H]4C[C@H](O)CC[C@]4(C)[C@H]3C[C@H](O)[C@]12C
- 2 x Na(+) [sodium(1+)] (inside): CHEBI:29101; formula Na, charge 1; SMILES [Na+]
Reaction SMILES (left to right): [H][C@]12CC[C@]3([H])[C@]([H])(C[C@H](O)[C@@]4(C)[C@@]3([H])CC[C@]4([H])[C@H](C)CCC(=O)NCC(=O)[O-])[C@@]1(C)CC[C@@H](O)C2.[Na+].[Na+]>>[H][C@]12CC[C@]3([H])[C@]([H])(C[C@H](O)[C@@]4(C)[C@@]3([H])CC[C@]4([H])[C@H](C)CCC(=O)NCC(=O)[O-])[C@@]1(C)CC[C@@H](O)C2.[Na+].[Na+]
Status: approved, transport across a membrane, chemically balanced.

Literature: PMID:9458785
